Organism: Treponema medium
EC: 3.2.1.-
Specific function: Specifically reverses the SirTM-mediated mono-ADP-ribosylation, by releasing ADP-ribose from the target protein. May be involved in the modulation of the response to host-derived oxidative stress.
Domains: A1pp; (PF01661)

Gene Ontology
Biological process: metabolic process
Molecular function: hydrolase activity, acting on glycosyl bonds

Protein: Protein-ADP-ribose hydrolase (UniProt Q93RG0, HMDBP12403)